tryptophyl-glutamyl-histidyl-aspartic acid
Mus musculus, Comparative Toxicogenomics Database, MeSH C513343

Effects on cell and tissue processes:
- tryptophyl-glutamyl-histidyl-aspartic acid analog inhibits the reaction [Adenosine Triphosphate results in increased positive regulation of cholesterol storage], in Macrophages, Cells, Cultured (PMID 24475307)
- tryptophyl-glutamyl-histidyl-aspartic acid analog inhibits the reaction [Uric Acid results in increased positive regulation of lipid storage], in Macrophages, Cells, Cultured (PMID 24475307)
